Ortholog: hygromycin-B 4-O-kinase
KEGG ortholog K18817
Symbol: hph
EC: 2.7.1.163

[Functional classification]
  KEGG Orthology (KO) > Brite Hierarchies > Protein families: signaling and cellular processes > Antimicrobial resistance genes
  Enzymes > 2. Transferases > 2.7  Transferring phosphorus-containing groups > 2.7.1  Phosphotransferases with an alcohol group as acceptor > 2.7.1.163  hygromycin B 4-O-kinase
  Antimicrobial resistance genes > Gene variants > Aminoglycoside resistance genes > O-Phosphotransferases

[References]
  Kaster KR et al. Analysis of a bacterial hygromycin B resistance gene by transcriptional and translational fusions and by DNA sequencing. Nucleic Acids Res 11:6895-911 (1983) PMID:6314265
